Linking orphan clusters to molecules
Recent advances in awakening silent biosynthetic gene clusters and linking orphan clusters to natural products in microorganisms. Yi-Ming Chiang, et al. Curr Opin Chem Biol. ;15(1):137-143. PMC3117463, F2

Linking orphan clusters to molecules. (a) Flowchart of the “genomisotopic approach” for the isotope-guided isolation of orfamide A biosynthesized from the ofa gene cluster. C, condensation domain; A, adenylation domain; TE, thioesterase domain; small circles symbolize the thiolation (T) domain. (b) Phylogeny of trans-AT KS domains, KS domains that accept similar substrates fall into the same clade type. (c) Cloning of the psy gene cluster and the elucidation of its biosynthetic pathway from a highly complicated metagenome by the chemical structure-based gene targeting approach. The KS with one asterisk is rare and no clade exists so far. The KS with two asterisks falls into the cis-AT group. Domains shown in white lack conserved catalytic residues and are non-functional. For the abbreviation for each domain, see reference []. (d) Flowchart of PrISM for the identification of robustly expressed NRPSs. The high molecular weight proteins from microbial cultures are subjected to in-gel digestion and proteomics analysis by LC/MSn. Peptides that contain Ppant arms can be traced by the Ppant ejection assay. Peptide sequences obtained from de novo peptide sequencing are used to design degenerate primers to amplify regions of the expressed gene cluster. The A domains of the identified NRPS cluster are used to predict the substrates of amino acid incorporated. The metabolites with the predicted amino acid sequences are ultimately confirmed by LC/MSn in the culture supernatant.
